A drug

[Efficacy]
Antineoplastic, Antiviral, Biological response modifier

[Targets]
IFNAR1
IFNAR2

[Pathways of the targets]
Cytokine-cytokine receptor interaction (hsa04060)
Toll-like receptor signaling pathway (hsa04620)
JAK-STAT signaling pathway (hsa04630)
Natural killer cell mediated cytotoxicity (hsa04650)
Hepatitis C (hsa05160)
Hepatitis B (hsa05161)
Measles (hsa05162)
Pathways in cancer (hsa05200)

[Class]
Immunological agent
DG01752  Interferone

Name of this drug: Interferon alfa (NAMALWA) (JP19)
KEGG drug D03305
Also called: Interferon alfa (BALL-1) (JAN); Interferon alfa (human leukocyte) (JAN); Interferon alfa (INN); OIF (TN)

[Classification]
Anatomical Therapeutic Chemical (ATC) classification > L ANTINEOPLASTIC AND IMMUNOMODULATING AGENTS > L03 IMMUNOSTIMULANTS > L03A IMMUNOSTIMULANTS > L03AB Interferons > L03AB01 Interferon alfa natural
Therapeutic category of drugs in Japan > 6  Agents against pathologic organisms and parasites > 63  Biological preparations > 639  Miscellaneous > 6399  Others
Drug groups > Immunological agent > DG01752  Interferone > DG01750  Interferon alpha
Drug classes > Immunological agent > DG01752  Interferone
Target-based classification of drugs > Signaling molecules and receptors > Cytokine receptors > Interferon receptors > IFNAR1
Target-based classification of drugs > Signaling molecules and receptors > Cytokine receptors > Interferon receptors > IFNAR2
Antimicrobials > Antivirals > Entry, fusion or uncoating inhibitor > Interferon
Drugs listed in the Japanese Pharmacopoeia > Chemicals

[Comment]
Therapeutic category: 6399
ATC code: L03AB01
Chemical structure group: DG01750
Product (DG01750): D03305<JP>

[Cross-references]
CAS: 74899-72-2
PubChem: 17397456
